Kandutsch-Russell Pathway (Cholesterol Biosynthesis)
Source: PathBank, through Pathway Commons. Organism: Homo sapiens.
Genes (9): CYP51A1, DHCR24, DHCR7, EBP, HSD17B7, LBR, MSMO1, NSDHL, SC5D
Small molecules (24): 24,25-dihydrolanosterol; 3beta-hydroxy-4beta-methyl-5alpha-cholest-8-ene-4alpha-carboxylic acid; 3beta-hydroxy-5alpha-cholest-8-ene-4alpha-carboxylic acid; 3beta-hydroxylanost-8-en-32-al; 4,4-Dimethyl-5a-cholesta-8-en-3b-ol; 4,4-dimethyl-8,14-cholestadien-3beta-ol; 4alpha-formyl-4beta-methyl-5alpha-8-cholesten-3beta-ol; 4alpha-formyl-5alpha-cholest-8-en-3beta-ol; 4alpha-hydroxymethyl-4beta-methyl-5alpha-8-cholesten-3beta-ol; 4alpha-hydroxymethyl-5alpha-cholest-8-en-3beta-ol; 4alpha-methyl-5alpha-cholest-8-en-3beta-ol; 4α-methyl-5α-cholesta-8-en-3-one; 5alpha-cholest-7-en-3beta-ol; 5alpha-cholest-8-en-3-one; 5alpha-cholest-8-en-3beta-ol; FMN; FMNH2; cholesta-5,7-dien-3beta-ol; cholesterol; formic acid; iron(2+); iron(3+); lanost-8-ene-3beta,30-diol; lanosterol
Pathway Commons derived these pairs by rule from the database's reactions. Any PMIDs belong to those reactions, and may not test the pair.

Network:
- DHCR24 catalyses a step that precedes the step catalysed by CYP51A1, DHCR7, MSMO1; EBP [PMID 10391218, 10391219, 11519011, 14404284, 17984220, 19520779 and 2 more]; SC5D [PMID 3037232, 10344195, 10786622, 11519011, 12189593, 17984220 and 2 more].
- DHCR7 catalyses a step that precedes the step catalysed by DHCR24 [PMID 6833883, 9291139, 9465114, 10329655, 11519011, 11969204 and 5 more].
- MSMO1 catalyses a step that precedes the step catalysed by NSDHL [PMID 240818, 4401584, 7228857, 8663358, 10710235, 12829805 and 1 more].
- SC5D catalyses a step that precedes the step catalysed by DHCR24, EBP; DHCR7 [PMID 3997841, 9291139, 9465114, 9634533, 9653161, 9683613 and 9 more].
- 4α-methyl-5α-cholesta-8-en-3-one is consumed under control of HSD17B7.
- Each of 4,4-Dimethyl-5a-cholesta-8-en-3b-ol, 4alpha-hydroxymethyl-4beta-methyl-5alpha-8-cholesten-3beta-ol, 4alpha-formyl-4beta-methyl-5alpha-8-cholesten-3beta-ol, 4alpha-methyl-5alpha-cholest-8-en-3beta-ol, 4alpha-hydroxymethyl-5alpha-cholest-8-en-3beta-ol, 4alpha-formyl-5alpha-cholest-8-en-3beta-ol is consumed under control of MSMO1.
- Each of FMNH2, 24,25-dihydrolanosterol, lanost-8-ene-3beta,30-diol, 3beta-hydroxylanost-8-en-32-al is consumed under control of CYP51A1.
- lanosterol is consumed under control of DHCR24 [PMID 1577721, 3356951, 3746668, 14404284, 23050906, 24095826].
- 5alpha-cholest-7-en-3beta-ol is consumed under control of EBP [PMID 11111101]; SC5D [PMID 10344195, 10786622, 12189593, 12812989, 14404284, 26114596].
- cholesta-5,7-dien-3beta-ol is consumed under control of DHCR7 [PMID 9465114, 9634533, 9653161, 9683613, 14404284, 15670717 and 2 more].
- iron(2+) is consumed under control of MSMO1, SC5D.
- 4,4-dimethyl-8,14-cholestadien-3beta-ol is consumed under control of LBR [PMID 11969204].
- 5alpha-cholest-8-en-3-one is consumed under control of HSD17B7 [PMID 12829805].
- Each of 3beta-hydroxy-4beta-methyl-5alpha-cholest-8-ene-4alpha-carboxylic acid, 3beta-hydroxy-5alpha-cholest-8-ene-4alpha-carboxylic acid is consumed under control of NSDHL.
- 4α-methyl-5α-cholesta-8-en-3-one is used to produce 4alpha-methyl-5alpha-cholest-8-en-3beta-ol.
- 4,4-Dimethyl-5a-cholesta-8-en-3b-ol is used to produce 4alpha-hydroxymethyl-4beta-methyl-5alpha-8-cholesten-3beta-ol, iron(3+).
- FMNH2 is used to produce 3beta-hydroxylanost-8-en-32-al, 4,4-dimethyl-8,14-cholestadien-3beta-ol, FMN, formic acid, lanost-8-ene-3beta,30-diol.
- lanosterol is used to produce 24,25-dihydrolanosterol [PMID 14404284, 23050906, 24095826].
- 5alpha-cholest-7-en-3beta-ol is used to produce 5alpha-cholest-8-en-3beta-ol [PMID 4475632, 5810070, 11111101, 12133002]; cholesta-5,7-dien-3beta-ol [PMID 10344195, 12189593, 12812989, 14404284, 26114596]; iron(3+).
- cholesta-5,7-dien-3beta-ol is used to produce cholesterol [PMID 9465114, 14404284, 15670717, 26114596].
- 24,25-dihydrolanosterol is used to produce FMN, formic acid, lanost-8-ene-3beta,30-diol.
- iron(2+) is used to produce 3beta-hydroxy-4beta-methyl-5alpha-cholest-8-ene-4alpha-carboxylic acid, 3beta-hydroxy-5alpha-cholest-8-ene-4alpha-carboxylic acid, 4alpha-formyl-4beta-methyl-5alpha-8-cholesten-3beta-ol, 4alpha-formyl-5alpha-cholest-8-en-3beta-ol, 4alpha-hydroxymethyl-4beta-methyl-5alpha-8-cholesten-3beta-ol, 4alpha-hydroxymethyl-5alpha-cholest-8-en-3beta-ol, cholesta-5,7-dien-3beta-ol; iron(3+) [PMID 199619, 2154449, 8299992, 8695634, 8942986, 9162052 and 8 more].
- 4,4-dimethyl-8,14-cholestadien-3beta-ol is used to produce 4,4-Dimethyl-5a-cholesta-8-en-3b-ol.
- 4alpha-hydroxymethyl-4beta-methyl-5alpha-8-cholesten-3beta-ol is used to produce 4alpha-formyl-4beta-methyl-5alpha-8-cholesten-3beta-ol, iron(3+).
- 4alpha-formyl-4beta-methyl-5alpha-8-cholesten-3beta-ol is used to produce 3beta-hydroxy-4beta-methyl-5alpha-cholest-8-ene-4alpha-carboxylic acid, iron(3+).
- 4alpha-methyl-5alpha-cholest-8-en-3beta-ol is used to produce 4alpha-hydroxymethyl-5alpha-cholest-8-en-3beta-ol, iron(3+).
- 4alpha-hydroxymethyl-5alpha-cholest-8-en-3beta-ol is used to produce 4alpha-formyl-5alpha-cholest-8-en-3beta-ol, iron(3+).
- 4alpha-formyl-5alpha-cholest-8-en-3beta-ol is used to produce 3beta-hydroxy-5alpha-cholest-8-ene-4alpha-carboxylic acid, iron(3+).
- 5alpha-cholest-8-en-3-one is used to produce 5alpha-cholest-8-en-3beta-ol.
- lanost-8-ene-3beta,30-diol is used to produce 3beta-hydroxylanost-8-en-32-al, FMN, formic acid.
- 3beta-hydroxylanost-8-en-32-al is used to produce 4,4-dimethyl-8,14-cholestadien-3beta-ol, FMN, formic acid.
- 3beta-hydroxy-4beta-methyl-5alpha-cholest-8-ene-4alpha-carboxylic acid is used to produce 4α-methyl-5α-cholesta-8-en-3-one.
- 3beta-hydroxy-5alpha-cholest-8-ene-4alpha-carboxylic acid is used to produce 5alpha-cholest-8-en-3-one.
- CYP51A1 controls production of 3beta-hydroxylanost-8-en-32-al, 4,4-dimethyl-8,14-cholestadien-3beta-ol, FMN, formic acid, lanost-8-ene-3beta,30-diol.
- DHCR24 controls production of 24,25-dihydrolanosterol [PMID 1577721, 3356951, 3746668, 14404284, 23050906, 24095826].
- DHCR7 controls production of cholesterol [PMID 9465114, 9634533, 9653161, 9683613, 14404284, 15670717 and 3 more].
- EBP controls production of 5alpha-cholest-8-en-3beta-ol [PMID 11111101].
- HSD17B7 controls production of 4alpha-methyl-5alpha-cholest-8-en-3beta-ol, 5alpha-cholest-8-en-3beta-ol [PMID 12829805].
- LBR controls production of 4,4-Dimethyl-5a-cholesta-8-en-3b-ol.
- MSMO1 controls production of 3beta-hydroxy-4beta-methyl-5alpha-cholest-8-ene-4alpha-carboxylic acid, 3beta-hydroxy-5alpha-cholest-8-ene-4alpha-carboxylic acid, 4alpha-formyl-4beta-methyl-5alpha-8-cholesten-3beta-ol, 4alpha-formyl-5alpha-cholest-8-en-3beta-ol, 4alpha-hydroxymethyl-4beta-methyl-5alpha-8-cholesten-3beta-ol, 4alpha-hydroxymethyl-5alpha-cholest-8-en-3beta-ol, iron(3+).
- NSDHL controls production of 4α-methyl-5α-cholesta-8-en-3-one; 5alpha-cholest-8-en-3-one [PMID 10710235, 11969204].
- SC5D controls production of cholesta-5,7-dien-3beta-ol [PMID 10344195, 10786622, 12189593, 12812989, 14404284, 26114596]; iron(3+).
- Each of 4,4-Dimethyl-5a-cholesta-8-en-3b-ol, 5alpha-cholest-7-en-3beta-ol reacts with iron(2+).
- FMNH2 reacts with 24,25-dihydrolanosterol, 3beta-hydroxylanost-8-en-32-al, lanost-8-ene-3beta,30-diol.
- iron(2+) reacts with 4alpha-formyl-4beta-methyl-5alpha-8-cholesten-3beta-ol, 4alpha-formyl-5alpha-cholest-8-en-3beta-ol, 4alpha-hydroxymethyl-4beta-methyl-5alpha-8-cholesten-3beta-ol, 4alpha-hydroxymethyl-5alpha-cholest-8-en-3beta-ol, 4alpha-methyl-5alpha-cholest-8-en-3beta-ol.